MNXR112214: 3'-phosphoadenylyl sulfate:2-aminoacrylate C-sulfotransferase

Reaction: adenosine 3',5'-bisphosphate (MNXM1103458) + L-cysteate (MNXM713) = 3'-phosphoadenylyl sulfate (MNXM1104555) + 2-aminoprop-2-enoate (MNXM734499)
Not balanced or not checked.
Compounds:
- adenosine 3',5'-bisphosphate (MNXM1103458; chebi:58343), C10H11N5O10P2, charge -4, SMILES NC1=NC=NC2=C1N=CN2[C@@H]1O[C@H](COP(=O)([O-])[O-])[C@@H](OP(=O)([O-])[O-])[C@H]1O
- L-cysteate (MNXM713; chebi:58090), C3H6NO5S, charge -1, SMILES [NH3+][C@@H](CS(=O)(=O)[O-])C(=O)[O-]
- 3'-phosphoadenylyl sulfate (MNXM1104555; chebi:58339), C10H11N5O13P2S, charge -4, SMILES NC1=NC=NC2=C1N=CN2[C@@H]1O[C@H](COP(=O)([O-])OS(=O)(=O)[O-])[C@@H](OP(=O)([O-])[O-])[C@H]1O
- 2-aminoprop-2-enoate (MNXM734499; chebi:76565), C3H5NO2, charge 0, SMILES C=C([NH3+])C(=O)[O-]

The same reaction in each source database:
- KEGG R08699 (3'-phosphoadenylyl sulfate:2-aminoacrylate C-sulfotransferase): Dehydroalanine + 3'-Phosphoadenylyl sulfate <=> L-Cysteate + Adenosine 3',5'-bisphosphate
- ModelSEED rxn01759 (3'-phosphoadenylyl sulfate:2-aminoacrylate C-sulfotransferase; 3'-Phosphoadenylylsulfate:2-Aminoacrylate sulfotransferase; R08699): 3-phosphoadenylylsulfate + H+ + Dehydroalanine = Adenosine 3-5-bisphosphate + L-Cysteate
